Glycerol metabolism including linked IMDs
Organism: Homo sapiens. WikiPathways WP5570.
Classified as: glycerol kinase deficiency; D-glyceric aciduria; glycerol kinase deficiency pathway; classic metabolic pathway; disease pathway

This Pathway is a schematic representation of Glycerol metabolism, which is an important intermediate metabolite, acting as a bridge between carbohydrate and lipid metabolism. This pathway also depicts inherited metabolic diseases that disrupt glycerol metabolism including: Glycerol kinase deficiency, Glycerate kinase deficiency, Aquaporin 7 deficiency and Cytosolic glycerol-3-phosphate dehydrogenase deficiency. This pathway was inspired by chapter 49 (Disorders of Glycerol Metabolism) of the book of Blau (ISBN 978-3-030-67726-8).

How the pathway is wired:
- Triacylglycerol => Diacylglycerol + FFAs (catalysed by HSL (LIPE), ATGL (PNPLA2); Rhea 12045; PMID 15550674)
- Diacylglycerol => Monoacylglycerol + FFAs (catalysed by HSL (LIPE); Rhea 32732; PMID 36530555)
- Monoacylglycerol => Glycerol + FFAs (catalysed by MGLL, HSL (LIPE); Rhea 15246; PMID 3955067)
- Glycerol -> Glycerol [blood] (promoted by AQP7; linked disease: Aquaporin 7 deficiency; Rhea 29678; PMID 24463099)
- Glycerol [blood] -> Glycerol (promoted by AQP7; linked disease: Aquaporin 7 deficiency; Rhea 29678; PMID 36654284, 16860289)
- Glycerol [blood] -> Glycerol (promoted by AQP9; Rhea 29678; PMID 24463099)
- Glycerol => Glycerol-3-P (catalysed by GK; linked disease: Glycerol kinase deficiency; Rhea 21645; PMID 37021775)
- Glycerol-3-P => DHAP (catalysed by GPD2; Rhea 18978; PMID 38689091)
- DHAP <=> fructose 1-phosphate (catalysed by Fructose-bisphosphate aldolase B (ALDOB); Rhea 30854; PMID 12205126)
- DHAP => Glycerol-3-P (catalysed by GPD1; linked disease: Cytosolic glycerol-3- phosphate dehydrogenase deficiency; Rhea 11094; PMID 7772607)
- fructose 1-phosphate <=> D-glyceraldehyde (catalysed by Fructose-bisphosphate aldolase B (ALDOB); Rhea 30854; PMID 12205126)
- D-glyceraldehyde => (R)-glycerate (catalysed by Unclear which enzyme catalyzes this reaction in Homo sapiens; Rhea 40166)
- D-glyceraldehyde <=> Glycerol (catalysed by Aldo-keto reductase family 1 (AKR1A1); Rhea 23595; PMID 10510318)
- (R)-glycerate => (2R)-3-phosphoglycerate (catalysed by GLYCTK; linked disease: Glycerate kinase deficiency; Rhea 23517; PMID 20949620)
- (2R)-3-phosphoglycerate <=> (2R)-2-phosphoglycerate (catalysed by Phosphoglycerate mutase 1 (PGAM1); Rhea 15903; PMID 23653202)
- fructose => fructose 1-phosphate (catalysed by Ketohexokinase (KHK); Rhea 18146; PMID 12941785)
- L-serine => 3-hydroxypyruvate (catalysed by aminotransferase (AGXT); Rhea 22853; PMID 10347152)
- L-serine => pyruvate (catalysed by L-serine dehydratase (SDS); Rhea 19170; PMID 15618015)
- 3-hydroxypyruvate => (R)-glycerate (catalysed by hydroxypyruvate reductase (GRHPR); Rhea 17907; PMID 10484776)
- pyruvate => oxaloacetate (catalysed by Pyruvate carboxylase (PC); Rhea 20845; PMID 9585002)
- oxaloacetate => phosphoenolpyruvate (catalysed by Phosphoenolpyruvate carboxykinase (PCK1); Rhea 10389; PMID 30193097)
- phosphoenolpyruvate => pyruvate (catalysed by Pyruvate kinase (PKLR); Rhea 18159; PMID 11960989)
- phosphoenolpyruvate <=> (2R)-2-phosphoglycerate (catalysed by Enolase (ENO1); Rhea 10167; PMID 29775581)
- (2R)-2-phosphoglycerate <=> (2R)-3-phosphoglycerate (catalysed by Phosphoglycerate mutase 1 (PGAM1); Rhea 15904; PMID 23653202)
- (2R)-3-phosphoglycerate => (2R)-3-phospho-glyceroyl phosphate (catalysed by Phosphoglycerate kinase 1 (PGK1); Rhea 14802; PMID 30323285)
- Glucose => α-D-glucose 6-phosphate (catalysed by Hexokinase-1 (HK1); Rhea 36496; PMID 25316723)
- α-D-glucose 6-phosphate => Glucose (catalysed by Glucose-6-phosphatase (G6PC1); Rhea 44905; PMID 9497333)
- α-D-glucose 6-phosphate <=> β-D-fructose 6-phosphate (catalysed by Glucose-6-phosphate isomerase (GPI); Rhea 11819; PMID 13538944)
- β-D-fructose 6-phosphate => β-D-fructose 1,6-bisphosphate (catalysed by Phosphofructokinase 1 (PFKL); Rhea 16110; PMID 19218242)
- β-D-fructose 1,6-bisphosphate => β-D-fructose 6-phosphate (catalysed by Fructose-1,6-bisphosphatase 1 (FBP1); Rhea 11065; PMID 30804231)
- β-D-fructose 1,6-bisphosphate => Glyceraldehyde-3-P + DHAP (catalysed by Aldolase (ALDOA); Rhea 14732; PMID 28579513)
- Glyceraldehyde-3-P + DHAP => β-D-fructose 1,6-bisphosphate (catalysed by Aldolase (ALDOA); Rhea 14732; PMID 28579513)
- Glyceraldehyde-3-P <=> DHAP (catalysed by Triosephosphate isomerase (TPI1); Rhea 18588; PMID 24318986)
- Glyceraldehyde-3-P => (2R)-3-phospho-glyceroyl phosphate (catalysed by GAPDH; Rhea 10301; PMID 3170585)

Members (29): GK, AQP9, AQP7, GPD1, PNPLA2, MGLL, LIPE, GLYCTK, GPD2, GAPDH, PGAM1, PGK1, ENO1, PKLR, PC, PCK1, PFKL, FBP1, GPI, HK1, G6PC1, TPI1, ALDOA, AKR1A1, KHK, ALDOB, SDS, AGXT, GRHPR

Compounds: D-glyceraldehyde, L-serine, DHAP, (R)-glycerate, Triacylglycerol, (2R)-3-phosphoglycerate, Diacylglycerol, Glycerol, Glucose, Monoacylglycerol, fructose 1-phosphate, Glycerol-3-P, (2R)-3-phospho-glyceroyl phosphate, (2R)-2-phosphoglycerate, phosphoenolpyruvate, pyruvate, oxaloacetate, α-D-glucose 6-phosphate, β-D-fructose 6-phosphate, β-D-fructose 1,6-bisphosphate, Glyceraldehyde-3-P, FFAs, fructose, 3-hydroxypyruvate

Diagram labels: Disease; Metabolite; Protein; Legend; Conversion; Catalysis; Adipocytes; Blood; Kidney; Liver
Notes on components:
- Unclear which enzyme catalyzes this reaction in Homo sapiens: unable to identify the corresponding enzyme to the Rhea reaction. Did find kinetic data for this reaction on Sabio-RK for Homo Sapiens but not sure whether it is accurate. (UniProt: P05091 and PMID 170276)
- Glycerol-3-P: Is sn-glycerol 3-phosphate
- Glyceraldehyde-3-P: Is D-glyceraldehyde 3-phosphate
References:
- Ercolani L et al. (1988) Isolation and complete sequence of a functional human glyceraldehyde-3-phosphate dehydrogenase gene. J Biol Chem. PMID 3170585
- Bollong MJ et al. (2018) A metabolite-derived protein modification integrates glycolysis with KEAP1-NRF2 signalling. Nature. PMID 30323285
- Timson DJ (2019) Fructose 1,6-bisphosphatase: getting the message across. Biosci Rep. PMID 30804231
- Ferreras C et al. (2009) Subunit interactions and composition of the fructose 6-phosphate catalytic site and the fructose 2,6-bisphosphate allosteric site of mammalian phosphofructokinase. J Biol Chem. PMID 19218242
- Lamiquiz-Moneo I et al. (2020) Glycerol kinase deficiency in adults: Description of 4 novel cases, systematic review and development of a clinical diagnostic score. Atherosclerosis. PMID 33212314
- Dionisi-Vici C et al. (2016) Expanding the molecular diversity and phenotypic spectrum of glycerol 3-phosphate dehydrogenase 1 deficiency. J Inherit Metab Dis. PMID 27368975
- O'connor T et al. (1999) Major differences exist in the function and tissue-specific expression of human aflatoxin B1 aldehyde reductase and the principal human aldo-keto reductase AKR1 family members. Biochem J. PMID 10510318
- Wang F et al. (2014) A missense mutation in HK1 leads to autosomal dominant retinitis pigmentosa. Invest Ophthalmol Vis Sci. PMID 25316723
- Xue HH et al. (1999) Flux of the L-serine metabolism in rabbit, human, and dog livers. Substantial contributions of both mitochondrial and peroxisomal serine:pyruvate/alanine:glyoxylate aminotransferase. J Biol Chem. PMID 10347152
- Rani RM et al. (2023) Expression and characterisation of human glycerol kinase: the role of solubilising agents and molecular chaperones. Biosci Rep. PMID 37021775
- Althaher AR (2022) An Overview of Hormone-Sensitive Lipase (HSL). ScientificWorldJournal. PMID 36530555
- Sass JO et al. (2010) D-glyceric aciduria is caused by genetic deficiency of D-glycerate kinase (GLYCTK). Hum Mutat. PMID 20949620
- Katebi AR et al. (2014) The critical role of the loops of triosephosphate isomerase for its oligomerization, dynamics, and functionality. Protein Sci. PMID 24318986
- Latorre-Muro P et al. (2018) Dynamic Acetylation of Phosphoenolpyruvate Carboxykinase Toggles Enzyme Activity between Gluconeogenic and Anaplerotic Reactions. Mol Cell. PMID 30193097
- Zimmermann R et al. (2004) Fat mobilization in adipose tissue is promoted by adipose triglyceride lipase. Science. PMID 15550674
- Oh S et al. (2024) Glycerol 3-phosphate dehydrogenases (1 and 2) in cancer and other diseases. Exp Mol Med. PMID 38689091
- Sass JO et al. (2020) d-Glycerate kinase deficiency in a neuropediatric patient. Brain Dev. PMID 31837836
- Pan CJ et al. (1998) Transmembrane topology of glucose-6-phosphatase. J Biol Chem. PMID 9497333
- Asipu A et al. (2003) Properties of normal and mutant recombinant human ketohexokinases and implications for the pathogenesis of essential fructosuria. Diabetes. PMID 12941785
- Zhang L et al. (2021) The structural basis for glycerol permeation by human AQP7. Sci Bull (Beijing). PMID 36654284
- Cramer SD et al. (1999) The gene encoding hydroxypyruvate reductase (GRHPR) is mutated in patients with primary hyperoxaluria type II. Hum Mol Genet. PMID 10484776
- TSUBOI KK et al. (1958) Enzymes of the human erythrocyte. IV. Phosphoglucose isomerase, purification and properties. J Biol Chem. PMID 13538944
- Lebeck J (2014) Metabolic impact of the glycerol channels AQP7 and AQP9 in adipose tissue and liver. J Mol Endocrinol. PMID 24463099
- Hibuse T et al. (2005) Aquaporin 7 deficiency is associated with development of obesity through activation of adipose glycerol kinase. Proc Natl Acad Sci U S A. PMID 16009937
- Wexler ID et al. (1998) Molecular characterization of pyruvate carboxylase deficiency in two consanguineous families. Pediatr Res. PMID 9585002
- Valentini G et al. (2002) Structure and function of human erythrocyte pyruvate kinase. Molecular basis of nonspherocytic hemolytic anemia. J Biol Chem. PMID 11960989
- Kashii T et al. (2005) Some biochemical and histochemical properties of human liver serine dehydratase. Int J Biochem Cell Biol. PMID 15618015
- Sohara E et al. (2006) Physiological roles of AQP7 in the kidney: Lessons from AQP7 knockout mice. Biochim Biophys Acta. PMID 16860289
- Sánchez-Gutiérrez JC et al. (2002) Molecular analysis of the aldolase B gene in patients with hereditary fructose intolerance from Spain. J Med Genet. PMID 12205126
- Huang H et al. (2018) p300-Mediated Lysine 2-Hydroxyisobutyrylation Regulates Glycolysis. Mol Cell. PMID 29775581
- Menaya J et al. (1995) Molecular cloning, sequencing and expression of a cDNA encoding a human liver NAD-dependent alpha-glycerol-3-phosphate dehydrogenase. Biochim Biophys Acta. PMID 7772607
- Hitosugi T et al. (2013) Tyr26 phosphorylation of PGAM1 provides a metabolic advantage to tumours by stabilizing the active conformation. Nat Commun. PMID 23653202
- Morais M et al. (2017) MicroRNAs and altered metabolism of clear cell renal cell carcinoma: Potential role as aerobic glycolysis biomarkers. Biochim Biophys Acta Gen Subj. PMID 28579513
- Fredrikson G et al. (1986) Hormone-sensitive lipase and monoacylglycerol lipase are both required for complete degradation of adipocyte triacylglycerol. Biochim Biophys Acta. PMID 3955067